Intrinsic Pathway for Apoptosis

Organism: Homo sapiens
Source: Reactome R-HSA-109606; GO: intrinsic apoptotic signaling pathway (GO:0097193)

The intrinsic (Bcl-2 inhibitable or mitochondrial) pathway of apoptosis functions in response to various types of intracellular stress including growth factor withdrawal, DNA damage, unfolding stresses in the endoplasmic reticulum and death receptor stimulation. Following the reception of stress signals, proapoptotic BCL-2 family proteins are activated and subsequently interact with and inactivate antiapoptotic BCL-2 proteins. This interaction leads to the destabilization of the mitochondrial membrane and release of apoptotic factors. These factors induce the caspase proteolytic cascade, chromatin condensation, and DNA fragmentation, ultimately leading to cell death. The key players in the Intrinsic pathway are the Bcl-2 family of proteins that are critical death regulators residing immediately upstream of mitochondria. The Bcl-2 family consists of both anti- and proapoptotic members that possess conserved alpha-helices with sequence conservation clustered in BCL-2 Homology (BH) domains. Proapoptotic members are organized as follows:
1. "Multidomain" BAX family proteins such as BAX, BAK etc. that display sequence conservation in their BH1-3 regions. These proteins act downstream in mitochondrial disruption.
2. "BH3-only" proteins such as BID,BAD, NOXA, PUMA,BIM, and BMF have only the short BH3 motif. These act upstream in the pathway, detecting developmental death cues or intracellular damage. Anti-apoptotic members like Bcl-2, Bcl-XL and their relatives exhibit homology in all segments BH1-4. One of the critical functions of BCL-2/BCL-XL proteins is to maintain the integrity of the mitochondrial outer membrane.
References, PMID: 12042762, 11711427, 15077149, 14561771, 14634621

Parent pathway: Apoptosis
Sub-pathways:
- Activation of BID and translocation to mitochondria
- Apoptotic factor-mediated response
- Activation of BH3-only proteins
- Activation, translocation and oligomerization of BAX
- Activation and oligomerization of BAK protein
- BH3-only proteins associate with and inactivate anti-apoptotic BCL-2 members

Genes (sub-pathways included) (55): AKT1, AKT2, AKT3, APAF1, APIP, AVEN, BAD, BAK1, BAX, BBC3, BCL2, BCL2L1, BCL2L11, BID, BMF, C1QBP, CARD8, CASP3, CASP7, CASP8, CASP9, CDKN2A, CYCS, DIABLO, DYNLL1, DYNLL2, E2F1, GSDMD, GSDME, GZMB, MAPK1, MAPK3, MAPK8, NMT1, PMAIP1, PPP1R13B, PPP3CC, PPP3R1, SEPTIN4, SFN, STAT3, TFDP1, TFDP2, TP53, TP53BP2, TP63, TP73, UACA, XIAP, YWHAB, YWHAE, YWHAG, YWHAH, YWHAQ, YWHAZ